Reaction: beta-D-galacturonate + ATP = H(+) + 1-phospho-alpha-D-galacturonate + ADP
Mass and charge balanced.
Compounds:
- beta-D-galacturonate (MNXM1106181; chebi:85312), C6H9O7, charge -1, SMILES O=C([O-])[C@H]1O[C@@H](O)[C@H](O)[C@@H](O)[C@H]1O
- ATP (MNXM3; chebi:30616), C10H12N5O13P3, charge -4, SMILES NC1=NC=NC2=C1N=CN2[C@@H]1O[C@H](COP(=O)([O-])OP(=O)([O-])OP(=O)([O-])[O-])[C@@H](O)[C@H]1O
- H(+) (MNXM1; mnx:PROTON), H, charge 1, SMILES [H+]
- 1-phospho-alpha-D-galacturonate (MNXM2310; chebi:58186), C6H8O10P, charge -3, SMILES O=C([O-])[C@H]1O[C@H](OP(=O)([O-])[O-])[C@H](O)[C@@H](O)[C@H]1O
- ADP (MNXM40333; chebi:456216), C10H12N5O10P2, charge -3, SMILES NC1=NC=NC2=C1N=CN2[C@@H]1O[C@H](COP(=O)([O-])OP(=O)([O-])[O-])[C@@H](O)[C@H]1O

The same reaction in each source database:
- KEGG: ATP + D-Galacturonate <=> ADP + 1-Phospho-alpha-D-galacturonate
- MetaCyc: D-galactopyranuronate + ATP => H+ + alpha-D-galacturonate 1-phosphate + ADP
- Rhea: D-galacturonate + ATP = 1-phospho-alpha-D-galacturonate + ADP + H(+)
- ModelSEED: ATP + D-Galacturonate = ADP + H+ + D-Galacturonate 1-phosphate
- ModelSEED: ATP + galacturonate = ADP + H+ + D-Galacturonate 1-phosphate

Names: ATP:D-galacturonate 1-phosphotransferase; R01980; galacturonokinase; galacturonokinase (phosphorylating) D-galacturonic acid kinase; Galacturonokinase; rxn307_g; rxn307_v; rxn307_m; rxn307_p
EC numbers: 2.7.1.44 (galacturonokinase)
Source identifiers: KEGG R01980, MetaCyc GALACTURONOKINASE-RXN, Rhea 12965, ModelSEED rxn01455, ModelSEED rxn15290, ModelSEED rxn33708, ModelSEED rxn33833, ModelSEED rxn33836, ModelSEED rxn33837
MetaNetX MNXR107258
